Heat shock protein HSP 90-beta (gene HSP90AB1, UniProt P30947, HMDBP14556)

Organism: Oryctolagus cuniculus
Specific function: Molecular chaperone that promotes the maturation, structural maintenance and proper regulation of specific target proteins involved for instance in cell cycle control and signal transduction. Undergoes a functional cycle linked to its ATPase activity. This cycle probably induces conformational changes in the client proteins, thereby causing their activation. Interacts dynamically with various co-chaperones that modulate its substrate recognition, ATPase cycle and chaperone function. Engages with a range of client protein classes via its interaction with various co-chaperone proteins or complexes, that act as adapters, simultaneously able to interact with the specific client and the central chaperone itself. Recruitment of ATP and co-chaperone followed by client protein forms a functional chaperone. After the completion of the chaperoning process, properly folded client protein and co-chaperone leave HSP90 in an ADP-bound partially open conformation and finally, ADP is released from HSP90 which acquires an open conformation for the next cycle. Apart from its chaperone activity, it also plays a role in the regulation of the transcription machinery. HSP90 and its co-chaperones modulate transcription at least at three different levels. They first alter the steady-state levels of certain transcription factors in response to various physiological cues. Second, they modulate the activity of certain epigenetic modifiers, such as histone deacetylases or DNA methyl transferases, and thereby respond to the change in the environment. Third, they participate in the eviction of histones from the promoter region of certain genes and thereby turn on gene expression. Antagonizes STUB1-mediated inhibition of TGF-beta signaling via inhibition of STUB1-mediated SMAD3 ubiquitination and degradation. Promotes cell differentiation by chaperoning BIRC2 and thereby protecting from auto-ubiquitination and degradation by the proteasomal machinery. Main chaperone involved in the phosphorylation/activation of the STAT1 by chaperoning both JAK2 and PRKCE under heat shock and in turn, activates its own transcription. Involved in the translocation into ERGIC (endoplasmic reticulum-Golgi intermediate compartment) of leaderless cargos (lacking the secretion signal sequence) such as the interleukin 1/IL-1; the translocation process is mediated by the cargo receptor TMED10.
Domains: HATPase_c (PF02518), HSP90 (PF00183)

Pathways:
Antigen processing and presentation (map04612); Chemical carcinogenesis - receptor activation (map05207); Estrogen signaling pathway (map04915); Fluid shear stress and atherosclerosis (map05418); IL-17 signaling pathway (map04657); Lipid and atherosclerosis (map05417); Necroptosis (map04217); NOD-like receptor signaling pathway (map04621); PI3K-Akt signaling pathway (map04151); Progesterone-mediated oocyte maturation (map04914); Prostate cancer (map05215); Protein processing in endoplasmic reticulum (map04141); Salmonella infection (map05132); Th17 cell differentiation (map04659)

Associated metabolites:
TGF-beta

Gene Ontology:
Biological process: protein folding; negative regulation of cell cycle arrest; negative regulation of proteasomal ubiquitin-dependent protein catabolic process; positive regulation of transforming growth factor beta receptor signaling pathway; negative regulation of transforming growth factor beta activation
Cellular component: aryl hydrocarbon receptor complex; dynein axonemal particle; cytoplasm; plasma membrane; nucleus; extracellular region; melanosome
Molecular function: ATPase activity; ATP binding; unfolded protein binding; protein dimerization activity

References:
PMID 2507541, PMID 21993624